Abcc9 mouse PMID:20935152
Organism: Mus musculus
Type: Gene Ontology causal activity model

Activities:
1. activity of Abcc9 [PMID 20935152]
   occurs in: mitochondrion [PMID 20935152]
   is causally upstream of or within regulation of membrane potential [PMID 20935152]
2. activity of Abcc9 [PMID 20935152]
   occurs in: regular cardiac myocyte [PMID 20935152]
   is causally upstream of or within response to hypoxia [PMID 20935152]
3. activity of Abcc9 [PMID 20935152]
   occurs in: mitochondrion [PMID 20935152]
   is causally upstream of or within response to hypoxia [PMID 20935152]
4. activity of Abcc9 [PMID 20935152]
   occurs in: mitochondrion [PMID 20935152]
   is causally upstream of or within cellular response to potassium ion [PMID 20935152]
5. activity of Abcc9 [PMID 20935152]
   occurs in: mitochondrion [PMID 20935152]
   is causally upstream of or within reactive oxygen species biosynthetic process [PMID 20935152]
6. activity of Abcc9 [PMID 20935152]
   occurs in: mitochondrion [PMID 20935152]
   is causally upstream of or within cellular response to calcium ion [PMID 20935152]
7. activity of Abcc9 [PMID 20935152]
   is causally upstream of or within cellular response to ATP [PMID 20935152]
8. activity of Abcc9 [PMID 20935152]
   is causally upstream of or within response to decreased oxygen levels [PMID 20935152]

Gene products: Abcc9